Enzyme: 3-phospho-D-glycerate guanylyltransferase
EC 2.7.7.106
Class: Transferases > Transferring phosphorus-containing groups > Nucleotidyltransferases
Systematic name: GTP:3-phospho-D-glycerate guanylyltransferase
Also called: cofC (gene name) (ambiguous)

Reaction:
  3-phospho-D-glycerate + GTP = 3-(D-glyceryl)-diphospho-5'-guanosine + diphosphate

Reactions in KEGG:
  3-Phospho-D-glycerate + GTP <=> 3-(D-Glyceryl)-diphospho-5'-guanosine + Diphosphate (R12647)

Substrates:
  3-phospho-D-glycerate; GTP

Products:
  3-(D-glyceryl)-diphospho-5'-guanosine; diphosphate

Comment:
  The enzyme, characterized from the Gram-negative bacterium Paraburkholderia rhizoxinica, participates in the biosynthesis of 3PG-factor 420. The enzyme can also accept 2-phospho-L-lactate and phosphoenolpyruvate, but activity is much higher with 3-phospho-D-glycerate. cf. EC 2.7.7.68, 2-phospho-L-lactate guanylyltransferase and EC 2.7.7.105, phosphoenolpyruvate guanylyltransferase.

History:
  EC 2.7.7.106 created 2020

References:
  Braga D et al. Metabolic Pathway Rerouting in Paraburkholderia rhizoxinica Evolved Long-Overlooked Derivatives of Coenzyme F420. ACS Chem Biol 14:2088-2094 (2019) PMID:31469543
